UMP biosynthesis via salvage pathway in Paraburkholderia phymatum (strain DSM 17167 / CIP 108236 / LMG 21445 / STM815) (Burkholderia phymatum)

Class: Pyrimidine metabolism

Sub-pathway: UMP from uracil
Step 1 of 1: Uracil phosphoribosyltransferase, gene upp (Bphy_2063), UniProt B2JE33, EC 2.4.2.9
  UMP + diphosphate = 5-phospho-alpha-D-ribose 1-diphosphate + uracil [RHEA:13017]
  Cofactors: Mg(2+)
  Regulation: Allosterically activated by GTP.
  Evidence for the pathway: by sequence model
